Caption: The differential expression of structural genes in the tyrosine pathway. Arrows show the metabolic stream, left or upward arrows represent the genes catalyzing the progress, and the number represents the up-regulation times of the genes in red pitayas compared to white pitayas.
Paper: Transcriptome Analysis Clarified Genes Involved in Betalain Biosynthesis in the Fruit of Red Pitayas (Hylocereus costaricensis). Xingyuan Xi, et al. Molecules. 2019 Feb;24(3):445. PMC6384678, F4
Pathway figure: The differential expression of structural genes in the tyrosine pathway
